Transcriptome Sequencing of Gracilariopsis lemaneiformis to Analyze the Genes Related to Optically Active Phycoerythrin Synthesis
Transcriptome Sequencing of Gracilariopsis lemaneiformis to Analyze the Genes Related to Optically Active Phycoerythrin Synthesis. Xiaoyun Huang, et al. PLoS One. 2017;12(1):e0170855. PMC5279760, F11

(A) The pathway of photosynthesis. (B) The process of oxidative phosphorylation. Red numbered boxes indicate up-regulated genes in the green mutant as compared to the wild type.
